Normal activation of MAPK pathway and pathway response to RAF inhibition
The GIST of Targeted Therapy for Malignant Melanoma. Danielle M. Bello, et al. Ann Surg Oncol. ;21(6):2059-2067. PMC4041068, F2

Normal activation of MAPK pathway and pathway response to RAF inhibition. a Normal activation of the wild-type cell RAS–RAF–MEK–ERK pathway promotes cell growth. b Mutations of the MAPK pathway, especially those of oncogenic BRAFV600E in melanoma, result in enhanced signaling in the MAPK pathway and eventual tumor formation and growth. In the presence of a BRAF inhibitor that blocks BRAF, MEK– ERK signaling in BRAFV600E mutant cells is suppressed, causing tumor shrinkage. RTK receptor tyrosine kinase (e.g., KIT, FLT2, PDGF, VEGF), RAS rat sarcoma, RAF rapidly accelerated fibrosarcoma, MEK MAPK/ERK kinase, ERK extracellular signal– regulated kinase

Automatic matches of the figure's words to Homo sapiens gene names (unchecked): MAP2K1, MAPK1, BRAF, ARAF, MAPK3, MAP2K2, KRAS, NRAS, HRAS, RAF1
